Relations of Homo sapiens RTF1 in Comparative Toxicogenomics Database, through Pathway Commons
This database curates links between chemicals and genes. Its gene-to-gene pairs are inferred by rule, often only because both genes are linked to the same chemical, so the cited papers may not show a direct effect.

RTF1 has its expression controlled by FGF2 [PMID 37664457].
RTF1 has its state changed by OGA.
RTF1 is affected by Aflatoxin B2 alpha [PMID 30157460]; CGP 52608 [PMID 28238834]; FR900359 [PMID 37730182]; aflatoxin B1 [PMID 30157460]; all-trans-retinoic acid [PMID 33167477]; benzo[a]pyrene [PMID 30157460]; benzo[a]pyrene diol epoxide I [PMID 19150397]; benzo[e]pyrene [PMID 30157460]; bisphenol A [PMID 31601247, 37567409]; cadmium dichloride [PMID 21457566]; enzyme inhibitor [PMID 23301498]; methapyrilene [PMID 30157460]; paracetamol [PMID 21420995, 22230336]; ribonucleotide.
RTF1 is in a complex with RORA.